MED23 (Homo sapiens): relations recorded in Comparative Toxicogenomics Database
This database curates links between chemicals and genes. Its gene-to-gene pairs are inferred by rule, often only because both genes are linked to the same chemical, so the cited papers may not show a direct effect.

MED23 has its state changed by AQP7 [PMID 11972053, 32406909]; AQP9 [PMID 11972053, 19341753, 32406909]; AS3MT [PMID 28537708, 32406909]; CTSL [PMID 23968587, 32406909]; GSTO1 [PMID 16930657, 32406909]; PNP [PMID 12928150, 19248796, 32406909]; SLCO1B1 [PMID 16479312, 32406909].
MED23 is affected by 17beta-estradiol [PMID 22574217]; Resveratrol [PMID 23557933]; acrolein [PMID 32699268]; aflatoxin B1 [PMID 27153756]; alpha-pinene [PMID 32699268]; aristolochic acid A [PMID 33212167]; arsenite(3-) [PMID 32406909]; benzo[a]pyrene diol epoxide I [PMID 26238291]; bis(2-ethylhexyl) phthalate [PMID 31163220]; cisplatin [PMID 27392435]; doxorubicin [PMID 29803840]; ethyl methanesulfonate [PMID 23649840]; fluvastatin [PMID 16996129]; formaldehyde [PMID 20655997, 23649840]; ivermectin [PMID 32959892]; methyl methanesulfonate [PMID 23649840]; methylmercury chloride [PMID 28001369]; ozone [PMID 32699268]; sunitinib [PMID 31533062]; testosterone [PMID 33359661]; urethane [PMID 28818685]; valproic acid [PMID 23179753, 25979313]; volatile organic compound [PMID 32699268]; zoledronic acid [PMID 16996129].
MED23 is in a complex with G3BP1.